Caption: Competence regulatory networks in S. mutans. Regulatory links are organized into two pheromone response networks acting in peptide-rich media such as THB (A) or in peptide-free CDM (B). (A) In rich media, extracellular CSP induces the expression of bacteriocin and immunity proteins (red) through the ComED TCSTS pathway. Other genes are possibly induced by direct or indirect activation by phosphorylated ComE. The bacteriocins are thought to create pores that allow internalization of the competence pheromone XIP. XIP binds to ComR to activate the expression of at least two genes (green), comS (encoding XIP) and sigX (encoding the alternative sigma factor σx). Induction of comS creates a positive feedback loop that increases the production of XIP and σx, while σx activates the expression of genes (blue) involved in DNA integration (e.g., comGA, comEC, and dprA). (B) In peptide-free CDM, extracellular XIP is internalized via the Opp permease and binds to ComR, activating the expression of at least two genes, comS (encoding XIP) and sigX. Induction of comS creates a positive feedback loop, while elevated σx activates the expression of genes involved in DNA integration (e.g., comGA, comEC, and dprA). Bacteriocin and immunity proteins are upregulated as a result of comED induction by σx. Uncertainties about the regulon assignment for the full range of genes that change expression in response to the pheromones are represented by question marks, and genes upregulated but not exemplified are represented by ellipses.
Paper: Comprehensive Transcriptome Profiles of Streptococcus mutans UA159 Map Core Streptococcal Competence Genes. R. Khan, et al. mSystems. 2016 Mar-Apr;1(2):e00038-15. PMC5069739, F1
Pathway figure: Competence regulatory networks in S. mutans
